A compound

## Properties
* Formula: C24H30O6
* Exact mass: 414.2042
* Mol weight: 414.4914

This compound is Estra-1,3,5(10)-triene-3,6alpha,17beta-triol triacetate.
KEGG compound C15382

## Cross-references
* PubChem: 17396379
* ChEBI: 79883
* NIKKAJI: J130.682K
